Pathway figure: Regulation of genes involved in the JA biosythesis pathway
Paper: Testing the importance of jasmonate signalling in induction of plant defences upon cabbage aphid (Brevicoryne brassicae) attack. Anna Kuśnierczyk, et al. BMC Genomics. 2011;12:423-423. PMC3175479, F2
Automatic matches of the figure's words to Homo sapiens gene names (unchecked): AOC1, AOC2

Caption: Regulation of genes involved in the JA biosythesis pathway. The colour code in squares indicates gene expression changes in aos and fou2 mutants in comparison to wt and changes in B. brassicae infested wt, aos and fou2 versus aphid free control plants of the corresponding genotype. A diagonal line inside a square indicates that gene regulation was not statistically significant. Two crossing diagonal lines indicate that the AOS gene is knockout in the aos mutant. The colour scale represents log2 transformed gene expression ratios. Abbreviations: aos, gene expression profiles of aos mutant in comparison to wt; fou2, gene expression profiles of fou2 mutant in comparison to wt; [wt, aos, fou2] + aphids, aphid-mediated changes in gene expression profiles in wt, aos and fou2, respectively. LOX2, LIPOXYGENASE 2; AOS, ALLENE OXIDE SYNTHASE; AOC, ALLENE OXIDE CYCLASE; OPDA, (9S,13S)-12-oxo-cis-10,15-phytodienoic acid; OPR3, OPDA REDUCTASE3; OPC-8:0, 3-oxo-2-(cis-2'-pentenyl)-cyclopentane-1-octanoic acid (OPC-8:0); OPCL1, OPC-8:0 CoA LIGASE; ACX, OPC-8:0 CoA OXIDASE; MYC2, JASMONATE INSENSITIVE1 transcription factor; JAZ, JASMONATE-ZIM-DOMAIN PROTEIN; SCFCOI1, SCF ubiquitin E3 ligase-CORONATINE INSENSITIVE1 (COI1) complex.
